Curated chemical-gene interactions, Comparative Toxicogenomics Database
Organism: Mus musculus

Effects on cell and tissue processes:
- the compound results in decreased embryonic morphogenesis, in Embryoid Bodies (PMID 29893963)

Compound: norfluoxetine (MeSH C036139)
